Class: enzyme

Ligands:
- T9 PROTAC (binding; human; PROTAC; PMID 42367045)

Target: F-box protein 22
Family: E3 ubiquitin ligase components
Genes: human FBXO22; mouse Fbxo22; rat Fbxo22